Oxidative stress, the NFKB pathway, and the JAK–STAT pathway
Synergic Crosstalk between Inflammation, Oxidative Stress, and Genomic Alterations in BCR–ABL-Negative Myeloproliferative Neoplasm. Alessandro Allegra, et al. Antioxidants (Basel). 2020 Nov;9(11):1037. PMC7690801, F2

Oxidative stress, the NF-κB pathway, and the JAK–STAT pathway. Oxidative stress stimulates the NF-κB pathway, fostering a cycle in which oxidative stress generates ROS, which, in turn, produces more oxidative stress (left). However, inflammatory mediators stimulate the Suppressors of cytokine signaling (SOCS), in turn linking to JAKs, interrupting the JAK–STAT pathway (right) and, ultimately, blocking the inflammatory process.

Automatic matches of the figure's words to Homo sapiens gene names (unchecked): TNF, CISH, BCR, NR2C2, JAK1, JAK2, JAK3, TYK2, GRB2, SOS1, SOS2, MAPK14, MAPK3, MAPK8, MAPK11, MAPK13, MAPK12, MAPK1, MAPK9, MAPK10, STAT1, STAT5A, STAT6, STAT2, STAT3, STAT4, STAT5B, NFKB1, NFKB2, REL, RELA, RELB
